Interleukin-6-mediated immunometabolic reprogramming in COVID-19 and other viral infection-associated diseases
Roles of Interleukin-6-mediated immunometabolic reprogramming in COVID-19 and other viral infection-associated diseases. Ying-Shuang Li, et al. Int Immunopharmacol. 2022 Sep;110:109005-109005. PMC9236983, F1

Three features of IL-6 action. A. IL-6 signaling. IL-6 produced by various cells such as lymphocytes binds to IL-6 receptor (IL-6R). IL-6 cannot transduce intracellular signals and needs the assistance of transmembrane protein gp130. The IL-6/IL-6R complex binds to gp130 to form a hexameric structure, which in turn induces Box/JAK activation. Activation of tyrosine 759 of gp130 mediates the negative feedback loop formed by SOCS3 and JAK. The terminal four tyrosine residues of gp130 (Y767, Y814, Y905 and Y915) form the YXXQ motif necessary for STAT3 activation. B. Three features of IL-6R signaling. IL-6R includes mIL-6R expressed on the cell membrane surface and sIL-6R present in the circulatory system. IL-6/mIL-6R signaling is called classic signaling and mainly mediates the regenerative and protective effects. IL-6/sIL-6R signaling, known as trans-signaling, primarily mediates the pro-inflammatory effect. The recently discovered trans-presentation signaling pathway occurs mainly in the antigen-specific interaction of dendritic cells involved in IL-6 signaling and T cells receptive to IL-6.
